MNXR161496: Phospholipid: diacylglycerol acyltransferase (16:1(9Z)/16:0/18:2(9Z,12Z))

Reaction: 1,2-Diacyl-sn-glycerol(16:1(9Z)/16:0) (MNXM1091520) + Phosphatidylethanolamine(18:1(9Z)/18:2(9Z,12Z)) (MNXM1093879) = Triacylglycerol (16:1(9Z)/16:0/18:2(9Z,12Z)) (MNXM1094192) + 1-Oleoylglycerophosphoethanolamine (Delta 9) (MNXM9584)
Not balanced or not checked.
Compounds:
- 1,2-Diacyl-sn-glycerol(16:1(9Z)/16:0) (MNXM1091520; biggM:12dgr1619Z160)
- Phosphatidylethanolamine(18:1(9Z)/18:2(9Z,12Z)) (MNXM1093879; biggM:pe1819Z182n6)
- Triacylglycerol (16:1(9Z)/16:0/18:2(9Z,12Z)) (MNXM1094192; biggM:tag1619Z160182n6)
- 1-Oleoylglycerophosphoethanolamine (Delta 9) (MNXM9584; biggM:peole_hs), C23H46NO7P, charge 0, SMILES CCCCCCCC/C=C/CCCCCCCC(=O)OCC(O)COP(=O)(O)OCCN

The same reaction in each source database:
- BiGG PLDAGAT_HDE_PALM_LNA_PE_14_c (Phospholipid: diacylglycerol acyltransferase (16:1(9Z)/16:0/18:2(9Z,12Z))): 1-Acyl-sn-glycero-3-phosphoethanolamine (n-C18:1) + Triacylglycerol (16:1(9Z)/16:0/18:2(9Z,12Z)) = 1,2-Diacyl-sn-glycerol(16:1(9Z)/16:0) + Phosphatidylethanolamine(18:1(9Z)/18:2(9Z,12Z))
